Caption: Metabolic pathway of sulfur-containing amino acids. Cystathionine is synthesized from serine and homocysteine by cystathionine β-synthase (CBS) and metabolized to cysteine by cystathionine γ-lyase (CSE). Taurine is synthesized from cysteine through hypotaurine.
Paper: Restraint stress in lactating mice alters the levels of sulfur-containing amino acids in milk. Takuma NISHIGAWA, et al. J Vet Med Sci. 2018 Mar;80(3):503-509. PMC5880834, F6
Pathway figure: Metabolic pathway of sulfur-containing amino acids
